Acetate utilization

Organism: multiple species (generic pathway)
Source: PANTHER Pathway P02722

The prokaryotic utilization of acetate and its interconversion to acetyl-CoA. Acetate and acetyl-CoA can function as a carbon source for energy production.
Website=www.biocyc.org/Ecoli/Pathways/
Reference: Voet and Voet (textbook) Biochemistry

Steps (the source gives no order; links and order are inferred where one step's product is used by another), forming a cycle whose starting point here is arbitrary:

Step 1. State transition
Equation: AMP + Acetyl-CoA + PPi → CoA + ATP + Acetate
Catalyst: Acetyl-CoA synthetase
Where:
  Acetyl-CoA synthetase: family of Homo sapiens ACSS1, ACSS2, ACSS3; Anopheles gambiae 1277153, 1281701; Aquifex aeolicus VF5 acs; Arabidopsis thaliana ACS; Aspergillus nidulans FGSC A4 facA; Bacillus subtilis subsp. subtilis str. 168 acsA; Bos taurus ACSS3, ACSS2, ACSS1; Caenorhabditis elegans acs-19; Candida albicans SC5314 ACS1; Canis lupus familiaris ACSS2; Deinococcus radiodurans R1 = ATCC 13939 = DSM 20539 acsA, DR_0460; Drosophila melanogaster AcCoAS; Escherichia coli K-12 prpE, acs; Halobacterium salinarum NRC-1 acs1, acs2; Leishmania major LMJF_23_0710, LMJF_23_0540; Macaca mulatta ACSS2, ACSS3, ACSS1; Mus musculus Acss3, Acss1, Acss2; Mycobacterium tuberculosis H37Rv acsA; Neurospora crassa OR74A acu-5; Pan troglodytes ACSS1, ACSS2, ACSS3; Pseudomonas aeruginosa PAO1 PA3568, acsA1, acsA2; Pyrobaculum aerophilum str. IM2 PAE2474, PAE2865, PAE2481, acsA; Rattus norvegicus Acss1, Acss2; Saccharolobus solfataricus P2 acsA-9, acsA-10, acsA-7, acsA-6, acsA-8; Saccharomyces cerevisiae S288C ACS2, ACS1; Schizosaccharomyces pombe 972h- SPCC191.02c; Streptomyces coelicolor A3(2) acsA; Synechocystis sp. PCC 6803 substr. Kazusa acsA
Leads to: step 2

Step 2. State transition
Equation: ATP + Acetate → Acetylphosphate + ADP
Catalyst: Acetate kinase
Where:
  Acetate kinase: family of Bacillus subtilis subsp. subtilis str. 168 ackA; Bacteroides thetaiotaomicron VPI-5482 ackA; Deinococcus radiodurans R1 = ATCC 13939 = DSM 20539 ackA; Fusobacterium nucleatum subsp. nucleatum ATCC 25586 ackA; Gloeobacter violaceus PCC 7421 ackA; Methanosarcina acetivorans C2A ackA; Rhodopirellula baltica SH 1 ackA; Streptomyces coelicolor A3(2) ackA; Thermotoga maritima MSB8 ackA
Leads to: step 3

Step 3. State transition
Equation: Acetylphosphate + CoA → PO4 + Acetyl-CoA
Catalyst: Phosphate acetyltransferase
Where:
  Phosphate acetyltransferase: family of Bacillus subtilis subsp. subtilis str. 168 pta, yqiS; Bacteroides thetaiotaomicron VPI-5482 BT_2551, BT_3692; Deinococcus radiodurans R1 = ATCC 13939 = DSM 20539 pta; Escherichia coli K-12 eutD, pta; Fusobacterium nucleatum subsp. nucleatum ATCC 25586 pta; Methanosarcina acetivorans C2A pta; Rhodopirellula baltica SH 1 pta; Streptomyces coelicolor A3(2) pta; Thermotoga maritima MSB8 TM_1755, pta
Leads to: step 1

Participating genes (3): ACSS1, ACSS2, ACSS3